Organism: Homo sapiens

Regulation collected from pathway and interaction resources:
Signalling regulators without a cited paper, each inhibits [this gene product]: SNCA [Wang]
AR (Androgen receptor) regulates transcription of [this gene product] [HTRIdb; PMID 20610535]
FOXP3 (Forkhead box protein P3) regulates transcription of [this gene product] [HTRIdb; PMID 20554955]
Binding partners, no direction known: FADS1 [InnateDB, SPIKE; PMID 17353931, 17145710]; PSMC1 [HINT, HPRD, IntAct, SPIKE, Wang; PMID 17353931, 26496610, 33961781, 15831487, 17145710]; PSMC2 [HINT, IntAct, SPIKE, Wang; PMID 17353931, 33961781, 35271311, 17145710]; PSMC3 [HINT, IntAct, SPIKE, Wang; PMID 17353931, 33961781, 35271311, 17145710]; PSMC4 [HINT, HPRD, IntAct, SPIKE, Wang; PMID 17353931, 33961781, 35271311, 15831487, 17145710]; PSMC5 [HINT, IntAct, SPIKE, Wang; PMID 17353931, 19490896, 28292943, 33961781, 35271311, 17145710]; PSMC6 [HPRD, SPIKE, Wang; PMID 15831487, 17145710, 17353931]; PSMD1 [HINT, SPIKE, Wang; PMID 17353931, 35271311, 17145710]; PSMD10 [HINT, IntAct, SPIKE, Wang; PMID 17353931, 19490896, 33961781, 35271311, 17145710]; PSMD11 [HINT, SPIKE, Wang; PMID 17353931, 35271311, 17145710]; PSMD12 [HINT, IntAct, SPIKE, Wang; PMID 17353931, 33961781, 35271311, 17145710]; PSMD13 [HINT, Wang; PMID 33961781, 35271311]; PSMD14 [SPIKE, Wang; PMID 17145710, 17353931]; PSMD2 [HINT, IntAct, SPIKE, Wang; PMID 17353931, 33961781, 35271311, 17145710]; PSMD3 [HINT, IntAct, SPIKE, Wang; PMID 17353931, 33961781, 35271311, 17145710]; PSMD6 [HINT, SPIKE, Wang; PMID 17353931, 35271311, 17145710]; PSMD7 [HINT, IntAct, SPIKE, Wang; PMID 17353931, 33961781, 35271311, 17145710]; PSMD8 [SPIKE, Wang; PMID 17145710, 17353931]; SEM1 [HINT, Wang; PMID 24811749, 35271311]; SEM1 [HINT, Wang; PMID 24811749, 35271311]; UCHL5 [HINT, Wang; PMID 19615732, 33961781]

Intercellular roles and location: intracellular

Target: PAAF1
Identifier: Q9BRP4
Protein name: Proteasomal ATPase-associated factor 1